ARHGAP10 (Rho GTPase activating protein 10)
Signalling relations curated in SPIKE. Organism: Homo sapiens.

Member of: RhoGAPs (family)